probable transcriptional regulator (PA2497)

Organism: Pseudomonas aeruginosa PAO1
Location: Cytoplasmic
General function: regulation of transcription, DNA-templated
Specific function: sequence-specific DNA binding transcription factor activity

Gene Ontology
Function: sequence-specific DNA binding transcription factor activity
Process: regulation of transcription, DNA-templated